RPL19P9 (Homo sapiens): relations recorded in Comparative Toxicogenomics Database

RPL19P9 is affected by butan-1-ol [PMID 29432896]; chloropicrin [PMID 26352163].